MetaCyc pathway: 3-methylquinoline degradation

5 reactions in ModelSEED biochemistry, ordered through shared intermediates.

1. rxn24154 | 3-methylquinoline oxidoreductase | H2O + Acceptor + 3-methyl-1-benzazine <=> 3-Methyl-quinolin-2-ol + Donor-H2 | EC 1.3.99.17
2. rxn24155 | 3-methyl-2-oxo-1,2-dihydroquinoline dioxygenase | NADH + O2 + H+ + 3-Methyl-quinolin-2-ol => NAD + 5,6-Dihydroxy-3-methyl-2-oxo-1,2,5,6-tetrahydroquinoline | EC 1.14.12.16
3. rxn03623 | 5,6-dihydroxy-3-methyl-2-oxo-1,2-dihydroquinoline:NAD+ oxidoreductase | NAD + 5,6-Dihydroxy-3-methyl-2-oxo-1,2,5,6-tetrahydroquinoline => NADH + H+ + 5,6-Dihydroxy-3-methyl-2-oxo-1,2-dihydroquinoline | EC 1.3.1.65
4. rxn24160 | RXN-644.c | O2 + 5,6-Dihydroxy-3-methyl-2-oxo-1,2-dihydroquinoline => H+ + 3-methyl-5-hydroxy-6-(3-carboxy-3-oxopropenyl)-1H-2-pyridon | EC 1.13.11.-
5. rxn24161 | 3-methyl-5-hydroxy-6-(3-carboxy-3-oxopropenyl)-1H-2-pyridon hydratase-aldolase | H2O + 3-methyl-5-hydroxy-6-(3-carboxy-3-oxopropenyl)-1H-2-pyridon => 2-oxobut-3-enanoate + 2,5,6-trihydroxy-3-methylpyridine | EC 4.2.1.-; dG'0 4.4 +/- 0.7 kcal/mol (eQuilibrator)

Classes: Aromatic Compound Degradation; Degradation/Utilization/Assimilation